Succimer (part 1 of 6)
Mus musculus, Comparative Toxicogenomics Database, MeSH D004113

Succimer results in decreased expression of mRNA:
- Agmo (PMID 26378955)

Succimer results in increased activity of protein:
- Alad (PMID 9559101)

Interactions in context:
- [Succimer co-treated with Magnetite Nanoparticles] results in decreased expression of AASDHPPT mRNA (PMID 26378955)
- [Succimer co-treated with Magnetite Nanoparticles] results in decreased expression of ABCE1 mRNA (PMID 26378955)
- [Succimer binds to Magnetite Nanoparticles] which results in increased expression of ABTB2 mRNA (PMID 21641980)
- [Succimer binds to Magnetite Nanoparticles] which results in decreased expression of ACAA1A mRNA (PMID 21641980)
- [Succimer co-treated with Magnetite Nanoparticles] results in decreased expression of ACAA1A mRNA (PMID 26378955)
- [Succimer binds to Magnetite Nanoparticles] which results in increased expression of ACAP1 mRNA (PMID 21641980)
- [Succimer binds to Magnetite Nanoparticles] which results in increased expression of ACOD1 mRNA (PMID 21641980)
- [Succimer binds to Magnetite Nanoparticles] which results in increased expression of ACP5 mRNA (PMID 21641980)
- [Succimer co-treated with Magnetite Nanoparticles] results in increased expression of ACP5 mRNA (PMID 26378955)
- [Succimer binds to Magnetite Nanoparticles] which results in increased expression of ACSL4 mRNA (PMID 21641980)
- [Succimer binds to Magnetite Nanoparticles] which results in increased expression of ACY1 mRNA (PMID 21641980)
- [Succimer co-treated with Magnetite Nanoparticles] results in increased expression of ACY1 mRNA (PMID 26378955)
- [Succimer co-treated with Magnetite Nanoparticles] results in decreased expression of ACY3 mRNA (PMID 26378955)
- [Succimer co-treated with Magnetite Nanoparticles] results in increased expression of ADAM8 mRNA (PMID 26378955)
- [Succimer co-treated with Magnetite Nanoparticles] results in increased expression of ADAMTS1 mRNA (PMID 26378955)
- [Succimer co-treated with Magnetite Nanoparticles] results in decreased expression of ADAMTS10 mRNA (PMID 26378955)
- [Succimer co-treated with Magnetite Nanoparticles] results in decreased expression of ADAT1 mRNA (PMID 26378955)
- [Succimer binds to Magnetite Nanoparticles] which results in decreased expression of ADD3 mRNA (PMID 21641980)
- [Succimer binds to Magnetite Nanoparticles] which results in increased expression of ADM mRNA (PMID 21641980)
- [Succimer binds to Magnetite Nanoparticles] which results in increased expression of ADORA2B mRNA (PMID 21641980)
- [Succimer binds to Magnetite Nanoparticles] which results in decreased expression of AEBP2 mRNA (PMID 21641980)
- [Succimer co-treated with Magnetite Nanoparticles] results in decreased expression of AEBP2 mRNA (PMID 26378955)
- [Succimer binds to Magnetite Nanoparticles] which results in increased expression of AFP mRNA (PMID 21641980)
- [Succimer co-treated with Magnetite Nanoparticles] results in increased expression of AFP mRNA (PMID 26378955)
- [Succimer binds to Magnetite Nanoparticles] which results in decreased expression of AGAP1 mRNA (PMID 21641980)
- [Succimer co-treated with Magnetite Nanoparticles] results in decreased expression of AGAP1 mRNA (PMID 26378955)
- [Succimer binds to Magnetite Nanoparticles] which results in decreased expression of AGFG2 mRNA (PMID 21641980)
- [Succimer co-treated with Magnetite Nanoparticles] results in decreased expression of AGFG2 mRNA (PMID 26378955)
- [Succimer binds to Magnetite Nanoparticles] which results in decreased expression of AGMO mRNA (PMID 21641980)
- [Succimer co-treated with Magnetite Nanoparticles] results in decreased expression of AGMO mRNA (PMID 26378955)
- [Succimer binds to Magnetite Nanoparticles] which results in decreased expression of AHNAK mRNA (PMID 21641980)
- [Succimer binds to Magnetite Nanoparticles] which results in increased expression of AHNAK2 mRNA (PMID 21641980)
- [Succimer co-treated with Magnetite Nanoparticles] results in increased expression of AIF1L mRNA (PMID 26378955)
- [Succimer binds to Magnetite Nanoparticles] which results in decreased expression of AIRN mRNA (PMID 21641980)
- [Succimer binds to Magnetite Nanoparticles] which results in decreased expression of AKAP9 mRNA (PMID 21641980)
- [diphenyldiselenide co-treated with Succimer] inhibits the reaction [Cadmium Chloride results in decreased activity of ALAD protein] (PMID 15331134)
- Succimer inhibits the reaction [Cadmium Chloride results in decreased activity of ALAD protein] (PMID 15331134)
- [Succimer binds to Magnetite Nanoparticles] which results in decreased expression of ALCAM mRNA (PMID 21641980)
- [Succimer binds to Magnetite Nanoparticles] which results in increased expression of ALDH1L1 mRNA (PMID 21641980)
- [Succimer binds to Magnetite Nanoparticles] which results in decreased expression of ALG6 mRNA (PMID 21641980)
- [Succimer co-treated with Magnetite Nanoparticles] results in decreased expression of ALKBH8 mRNA (PMID 26378955)
- [Succimer binds to Magnetite Nanoparticles] which results in increased expression of AMPD3 mRNA (PMID 21641980)
- [Succimer co-treated with Magnetite Nanoparticles] results in increased expression of AMPD3 mRNA (PMID 26378955)
- [Succimer binds to Magnetite Nanoparticles] which results in decreased expression of AMZ1 mRNA (PMID 21641980)
- [Succimer co-treated with Magnetite Nanoparticles] results in decreased expression of AMZ1 mRNA (PMID 26378955)
- [Succimer binds to Magnetite Nanoparticles] which results in decreased expression of ANAPC1 mRNA (PMID 21641980)
- [Succimer binds to Magnetite Nanoparticles] which results in decreased expression of ANGPT2 mRNA (PMID 21641980)
- [Succimer co-treated with Magnetite Nanoparticles] results in decreased expression of ANGPT2 mRNA (PMID 26378955)
- [Succimer binds to Magnetite Nanoparticles] which results in increased expression of ANGPTL2 mRNA (PMID 21641980)
- [Succimer co-treated with Magnetite Nanoparticles] results in increased expression of ANK3 mRNA (PMID 26378955)
- [Succimer binds to Magnetite Nanoparticles] which results in decreased expression of ANKRD12 mRNA (PMID 21641980)
- [Succimer binds to Magnetite Nanoparticles] which results in decreased expression of ANKRD26 mRNA (PMID 21641980)
- [Succimer binds to Magnetite Nanoparticles] which results in decreased expression of ANKRD37 mRNA (PMID 21641980)
- [Succimer binds to Magnetite Nanoparticles] which results in decreased expression of ANKRD44 mRNA (PMID 21641980)
- [Succimer co-treated with Magnetite Nanoparticles] results in increased expression of ANPEP mRNA (PMID 26378955)
- [Succimer binds to Magnetite Nanoparticles] which results in decreased expression of APOBEC1 mRNA (PMID 21641980)
- [Succimer co-treated with Magnetite Nanoparticles] results in decreased expression of APOBEC1 mRNA (PMID 26378955)
- [Succimer binds to Magnetite Nanoparticles] which results in increased expression of APOH mRNA (PMID 21641980)
- [Succimer binds to Magnetite Nanoparticles] which results in increased expression of APOL9A mRNA (PMID 21641980)
- [Succimer binds to Magnetite Nanoparticles] which results in increased expression of AQP11 mRNA (PMID 21641980)
- [Succimer co-treated with Magnetite Nanoparticles] results in increased expression of ARAP3 mRNA (PMID 26378955)
- [Succimer binds to Magnetite Nanoparticles] which results in decreased expression of ARF2 mRNA (PMID 21641980)
- [Succimer binds to Magnetite Nanoparticles] which results in decreased expression of ARFGEF3 mRNA (PMID 21641980)
- [Succimer binds to Magnetite Nanoparticles] which results in increased expression of ARG2 mRNA (PMID 21641980)
- [Succimer co-treated with Magnetite Nanoparticles] results in increased expression of ARG2 mRNA (PMID 26378955)
- [Succimer binds to Magnetite Nanoparticles] which results in decreased expression of ARHGAP18 mRNA (PMID 21641980)
- [Succimer binds to Magnetite Nanoparticles] which results in decreased expression of ARHGEF6 mRNA (PMID 21641980)
- [Succimer binds to Magnetite Nanoparticles] which results in decreased expression of ARPC2 mRNA (PMID 21641980)
- [Succimer binds to Magnetite Nanoparticles] which results in decreased expression of ARPP19 mRNA (PMID 21641980)
- [Succimer binds to Magnetite Nanoparticles] which results in increased expression of ARRDC4 mRNA (PMID 21641980)
- [Succimer co-treated with Magnetite Nanoparticles] results in decreased expression of ASH1L mRNA (PMID 26378955)
- [Succimer co-treated with Magnetite Nanoparticles] results in increased expression of ASPH mRNA (PMID 26378955)
- [Succimer binds to Magnetite Nanoparticles] which results in decreased expression of ATAD2 mRNA (PMID 21641980)
- [Succimer binds to Magnetite Nanoparticles] which results in decreased expression of ATAD5 mRNA (PMID 21641980)
- [Succimer co-treated with Magnetite Nanoparticles] results in decreased expression of ATF2 mRNA (PMID 26378955)
- [Succimer co-treated with Magnetite Nanoparticles] results in increased expression of ATP11C mRNA (PMID 26378955)
- [Succimer co-treated with Magnetite Nanoparticles] results in increased expression of ATP1B1 mRNA (PMID 26378955)
- [Succimer binds to Magnetite Nanoparticles] which results in increased expression of ATP2B1 mRNA (PMID 21641980)
- [Succimer binds to Magnetite Nanoparticles] which results in increased expression of ATP6V0D2 mRNA (PMID 21641980)
- [Succimer co-treated with Magnetite Nanoparticles] results in decreased expression of ATP7A mRNA (PMID 26378955)
- [Succimer binds to Magnetite Nanoparticles] which results in decreased expression of ATP8A1 mRNA (PMID 21641980)
- [Succimer co-treated with Magnetite Nanoparticles] results in decreased expression of ATP8A1 mRNA (PMID 26378955)
- [Succimer binds to Magnetite Nanoparticles] which results in decreased expression of ATRX mRNA (PMID 21641980)
- [Succimer co-treated with Magnetite Nanoparticles] affects the expression of ATRX mRNA (PMID 26378955)
- [Succimer binds to Magnetite Nanoparticles] which results in increased expression of ATXN1 mRNA (PMID 21641980)
- [Succimer binds to Magnetite Nanoparticles] which results in decreased expression of ATXN3 mRNA (PMID 21641980)
- [Succimer co-treated with Magnetite Nanoparticles] results in decreased expression of ATXN3 mRNA (PMID 26378955)
- [Succimer binds to Magnetite Nanoparticles] which results in increased expression of B3GALT4 mRNA (PMID 21641980)
- [Succimer binds to Magnetite Nanoparticles] which results in increased expression of B4GALT5 mRNA (PMID 21641980)
- [Succimer co-treated with Magnetite Nanoparticles] results in increased expression of B4GALT5 mRNA (PMID 26378955)
- [Succimer co-treated with Magnetite Nanoparticles] results in decreased expression of BAK1 mRNA (PMID 26378955)
- [Succimer binds to Magnetite Nanoparticles] which results in increased expression of BAMBI-PS1 mRNA (PMID 21641980)
- [Succimer co-treated with Magnetite Nanoparticles] results in decreased expression of BAZ1A mRNA (PMID 26378955)
- [Succimer co-treated with Magnetite Nanoparticles] results in decreased expression of BAZ2B mRNA (PMID 26378955)
- [Succimer co-treated with Magnetite Nanoparticles] results in decreased expression of BBOX1 mRNA (PMID 26378955)
- [Succimer binds to Magnetite Nanoparticles] which results in increased expression of BBS9 mRNA (PMID 21641980)
- [Succimer binds to Magnetite Nanoparticles] which results in increased expression of BCL2L1 mRNA (PMID 21641980)
- [Succimer co-treated with Magnetite Nanoparticles] results in increased expression of BCL2L1 mRNA (PMID 26378955)
- [Succimer binds to Magnetite Nanoparticles] which results in increased expression of BCL2L11 mRNA (PMID 21641980)
- [Succimer co-treated with Magnetite Nanoparticles] results in increased expression of BCL2L11 mRNA (PMID 26378955)
- [Succimer binds to Magnetite Nanoparticles] which results in increased expression of BCL6B mRNA (PMID 21641980)
- [Succimer co-treated with Magnetite Nanoparticles] results in increased expression of BCL6B mRNA (PMID 26378955)
- [Succimer binds to Magnetite Nanoparticles] which results in decreased expression of BCL7A mRNA (PMID 21641980)
- [Succimer binds to Magnetite Nanoparticles] which results in decreased expression of BCLAF1 mRNA (PMID 21641980)
- [Succimer co-treated with Magnetite Nanoparticles] results in decreased expression of BIRC3 mRNA (PMID 26378955)
- [Succimer binds to Magnetite Nanoparticles] which results in decreased expression of BLM mRNA (PMID 21641980)
- [Succimer binds to Magnetite Nanoparticles] which results in increased expression of BLVRB mRNA (PMID 21641980)
- [Succimer co-treated with Magnetite Nanoparticles] results in decreased expression of BPNT2 mRNA (PMID 26378955)
- [Succimer co-treated with Magnetite Nanoparticles] results in decreased expression of BRAF mRNA (PMID 26378955)
- [Succimer binds to Magnetite Nanoparticles] which results in decreased expression of BRCA1 mRNA (PMID 21641980)
- [Succimer co-treated with Magnetite Nanoparticles] results in decreased expression of BRCA1 mRNA (PMID 26378955)
- [Succimer binds to Magnetite Nanoparticles] which results in decreased expression of BRD8 mRNA (PMID 21641980)
- [Succimer binds to Magnetite Nanoparticles] which results in decreased expression of BRWD1 mRNA (PMID 21641980)
- [Succimer binds to Magnetite Nanoparticles] which results in decreased expression of BTG1 mRNA (PMID 21641980)
- [Succimer binds to Magnetite Nanoparticles] which results in increased expression of BTG2 mRNA (PMID 21641980)
- [Succimer binds to Magnetite Nanoparticles] which results in increased expression of BTG3 mRNA (PMID 21641980)
- [Succimer co-treated with Magnetite Nanoparticles] results in increased expression of C1GALT1 mRNA (PMID 26378955)
- [Succimer co-treated with Magnetite Nanoparticles] results in increased expression of C3 mRNA (PMID 26378955)
- [Succimer binds to Magnetite Nanoparticles] which results in increased expression of C78513 mRNA (PMID 21641980)
- [Succimer binds to Magnetite Nanoparticles] which results in decreased expression of C80258 mRNA (PMID 21641980)
- [Succimer co-treated with Magnetite Nanoparticles] results in increased expression of CACNA1B mRNA (PMID 26378955)
- [Succimer co-treated with Magnetite Nanoparticles] results in increased expression of CADPS mRNA (PMID 26378955)
- [Succimer binds to Magnetite Nanoparticles] which results in decreased expression of CAMK1D mRNA (PMID 21641980)
- [Succimer binds to Magnetite Nanoparticles] which results in increased expression of CAMK2D mRNA (PMID 21641980)
- [Succimer binds to Magnetite Nanoparticles] which results in decreased expression of CAND1 mRNA (PMID 21641980)
- [Succimer binds to Magnetite Nanoparticles] which results in decreased expression of CANX mRNA (PMID 21641980)
- [Succimer co-treated with Magnetite Nanoparticles] results in decreased expression of CANX mRNA (PMID 26378955)
- [Succimer binds to Magnetite Nanoparticles] which results in decreased expression of CAPN7 mRNA (PMID 21641980)
- [Succimer co-treated with Magnetite Nanoparticles] results in decreased expression of CAPN7 mRNA (PMID 26378955)
- [Succimer binds to Magnetite Nanoparticles] which results in increased expression of CAR13 mRNA (PMID 21641980)
- [Succimer co-treated with Magnetite Nanoparticles] results in increased expression of CAR13 mRNA (PMID 26378955)
- [Succimer binds to Magnetite Nanoparticles] which results in decreased expression of CASK mRNA (PMID 21641980)
- [Succimer co-treated with Magnetite Nanoparticles] results in increased expression of CASP12 mRNA (PMID 26378955)
- [Succimer co-treated with Magnetite Nanoparticles] results in increased expression of CASP4 mRNA (PMID 26378955)
- [Succimer binds to Magnetite Nanoparticles] which results in decreased expression of CASP8AP2 mRNA (PMID 21641980)
- [Succimer co-treated with Magnetite Nanoparticles] results in decreased expression of CASP8AP2 mRNA (PMID 26378955)
- [Succimer binds to Magnetite Nanoparticles] which results in decreased expression of CAST mRNA (PMID 21641980)
- [Succimer co-treated with Magnetite Nanoparticles] results in decreased expression of CAST mRNA (PMID 26378955)
- [Succimer co-treated with Magnetite Nanoparticles] results in increased expression of CBFA2T2 mRNA (PMID 26378955)
- [Succimer co-treated with Magnetite Nanoparticles] affects the expression of CBLB mRNA (PMID 26378955)
- [Succimer binds to Magnetite Nanoparticles] which results in decreased expression of CCDC117 mRNA (PMID 21641980)
- [Succimer binds to Magnetite Nanoparticles] which results in decreased expression of CCDC88A mRNA (PMID 21641980)
- [Succimer binds to Magnetite Nanoparticles] which results in increased expression of CCL2 mRNA (PMID 21641980)
- [Succimer co-treated with Magnetite Nanoparticles] results in increased expression of CCL2 mRNA (PMID 26378955)
- [Succimer binds to Magnetite Nanoparticles] which results in increased expression of CCL22 mRNA (PMID 21641980)
- [Succimer co-treated with Magnetite Nanoparticles] results in increased expression of CCL22 mRNA (PMID 26378955)
- [Succimer binds to Magnetite Nanoparticles] which results in increased expression of CCL3 mRNA (PMID 21641980)
- [Succimer co-treated with Magnetite Nanoparticles] results in increased expression of CCL3 mRNA (PMID 26378955)
- [Succimer binds to Magnetite Nanoparticles] which results in increased expression of CCL4 mRNA (PMID 21641980)
- [Succimer co-treated with Magnetite Nanoparticles] results in increased expression of CCL4 mRNA (PMID 26378955)
- [Succimer binds to Magnetite Nanoparticles] which results in increased expression of CCL5 mRNA (PMID 21641980)
- [Succimer co-treated with Magnetite Nanoparticles] results in increased expression of CCL5 mRNA (PMID 26378955)
- [Succimer binds to Magnetite Nanoparticles] which results in increased expression of CCL6 mRNA (PMID 21641980)
- [Succimer co-treated with Magnetite Nanoparticles] results in increased expression of CCL6 mRNA (PMID 26378955)
- [Succimer binds to Magnetite Nanoparticles] which results in increased expression of CCL7 mRNA (PMID 21641980)
- [Succimer co-treated with Magnetite Nanoparticles] results in increased expression of CCL7 mRNA (PMID 26378955)
- [Succimer co-treated with Magnetite Nanoparticles] results in increased expression of CCN1 mRNA (PMID 26378955)
- [Succimer binds to Magnetite Nanoparticles] which results in decreased expression of CCNG2 mRNA (PMID 21641980)
- [Succimer binds to Magnetite Nanoparticles] which results in decreased expression of CCNT2 mRNA (PMID 21641980)
- [Succimer binds to Magnetite Nanoparticles] which results in decreased expression of CCNY mRNA (PMID 21641980)
- [Succimer binds to Magnetite Nanoparticles] which results in increased expression of CCR1 mRNA (PMID 21641980)
- [Succimer binds to Magnetite Nanoparticles] which results in increased expression of CCRL2 mRNA (PMID 21641980)
- [Succimer binds to Magnetite Nanoparticles] which results in decreased expression of CD109 mRNA (PMID 21641980)
- [Succimer binds to Magnetite Nanoparticles] which results in decreased expression of CD200R4 mRNA (PMID 21641980)
- [Succimer binds to Magnetite Nanoparticles] which results in decreased expression of CD24A mRNA (PMID 21641980)
- [Succimer binds to Magnetite Nanoparticles] which results in increased expression of CD274 mRNA (PMID 21641980)
- [Succimer binds to Magnetite Nanoparticles] which results in decreased expression of CD276 mRNA (PMID 21641980)
- [Succimer binds to Magnetite Nanoparticles] which results in increased expression of CD40 mRNA (PMID 21641980)
- [Succimer co-treated with Magnetite Nanoparticles] results in increased expression of CD40 mRNA (PMID 26378955)
- [Succimer binds to Magnetite Nanoparticles] which results in increased expression of CD44 mRNA (PMID 21641980)
- [Succimer co-treated with Magnetite Nanoparticles] results in increased expression of CD44 mRNA (PMID 26378955)
- [Succimer binds to Magnetite Nanoparticles] which results in increased expression of CD5L mRNA (PMID 21641980)
- [Succimer co-treated with Magnetite Nanoparticles] results in decreased expression of CD74 mRNA (PMID 26378955)
- [Succimer binds to Magnetite Nanoparticles] which results in increased expression of CD80 mRNA (PMID 21641980)
- [Succimer binds to Magnetite Nanoparticles] which results in increased expression of CD83 mRNA (PMID 21641980)
- [Succimer binds to Magnetite Nanoparticles] which results in increased expression of CD93 mRNA (PMID 21641980)
- [Succimer binds to Magnetite Nanoparticles] which results in increased expression of CDA mRNA (PMID 21641980)
- [Succimer co-treated with Magnetite Nanoparticles] results in increased expression of CDA mRNA (PMID 26378955)
- [Succimer binds to Magnetite Nanoparticles] which results in decreased expression of CDADC1 mRNA (PMID 21641980)
- [Succimer co-treated with Magnetite Nanoparticles] results in decreased expression of CDADC1 mRNA (PMID 26378955)
- [Succimer binds to Magnetite Nanoparticles] which results in increased expression of CDC42EP2 mRNA (PMID 21641980)
- [Succimer binds to Magnetite Nanoparticles] which results in decreased expression of CDC6 mRNA (PMID 21641980)
- [Succimer binds to Magnetite Nanoparticles] which results in decreased expression of CDC7 mRNA (PMID 21641980)
- [Succimer co-treated with Magnetite Nanoparticles] results in decreased expression of CDC7 mRNA (PMID 26378955)
- [Succimer co-treated with Magnetite Nanoparticles] results in decreased expression of CDH10 mRNA (PMID 26378955)
- [Succimer binds to Magnetite Nanoparticles] which results in decreased expression of CDK12 mRNA (PMID 21641980)
- [Succimer binds to Magnetite Nanoparticles] which results in increased expression of CDKN1A mRNA (PMID 21641980)
- [Succimer co-treated with Magnetite Nanoparticles] results in increased expression of CDKN1A mRNA (PMID 26378955)
- [Succimer binds to Magnetite Nanoparticles] which results in increased expression of CDS2 mRNA (PMID 21641980)
- [Succimer binds to Magnetite Nanoparticles] which results in increased expression of CEBPD mRNA (PMID 21641980)
- [Succimer binds to Magnetite Nanoparticles] which results in decreased expression of CELF2 mRNA (PMID 21641980)
- [Succimer binds to Magnetite Nanoparticles] which results in decreased expression of CENPE mRNA (PMID 21641980)
- [Succimer binds to Magnetite Nanoparticles] which results in decreased expression of CEP170 mRNA (PMID 21641980)
- [Succimer binds to Magnetite Nanoparticles] which results in decreased expression of CERK mRNA (PMID 21641980)
- [Succimer binds to Magnetite Nanoparticles] which results in increased expression of CERS4 mRNA (PMID 21641980)
- [Succimer binds to Magnetite Nanoparticles] which results in increased expression of CFLAR mRNA (PMID 21641980)
- [Succimer co-treated with Magnetite Nanoparticles] results in decreased expression of CHD4 mRNA (PMID 26378955)
- [Succimer binds to Magnetite Nanoparticles] which results in decreased expression of CHD9 mRNA (PMID 21641980)
- [Succimer binds to Magnetite Nanoparticles] which results in decreased expression of CHEK1 mRNA (PMID 21641980)
- [Succimer binds to Magnetite Nanoparticles] which results in increased expression of CHIT1 mRNA (PMID 21641980)
- [Succimer binds to Magnetite Nanoparticles] which results in decreased expression of CHKA mRNA (PMID 21641980)
- [Succimer co-treated with Magnetite Nanoparticles] results in increased expression of CHN1 mRNA (PMID 26378955)
- [Succimer binds to Magnetite Nanoparticles] which results in decreased expression of CHUK mRNA (PMID 21641980)
- [Succimer co-treated with Magnetite Nanoparticles] results in decreased expression of CHUK mRNA (PMID 26378955)
- [Succimer binds to Magnetite Nanoparticles] which results in increased expression of CLDN12 mRNA (PMID 21641980)
- [Succimer binds to Magnetite Nanoparticles] which results in increased expression of CLEC10A mRNA (PMID 21641980)
- [Succimer binds to Magnetite Nanoparticles] which results in increased expression of CLEC2D mRNA (PMID 21641980)
- [Succimer binds to Magnetite Nanoparticles] which results in decreased expression of CLEC4A3 mRNA (PMID 21641980)
- [Succimer binds to Magnetite Nanoparticles] which results in increased expression of CLEC4E mRNA (PMID 21641980)
- [Succimer binds to Magnetite Nanoparticles] which results in increased expression of CLEC4N mRNA (PMID 21641980)
- [Succimer binds to Magnetite Nanoparticles] which results in decreased expression of CLK1 mRNA (PMID 21641980)
- [Succimer binds to Magnetite Nanoparticles] which results in increased expression of CLMN mRNA (PMID 21641980)
- [Succimer binds to Magnetite Nanoparticles] which results in decreased expression of CLPX mRNA (PMID 21641980)
- [Succimer co-treated with Magnetite Nanoparticles] results in decreased expression of CLPX mRNA (PMID 26378955)
- [Succimer binds to Magnetite Nanoparticles] which results in decreased expression of CLSPN mRNA (PMID 21641980)
- [Succimer binds to Magnetite Nanoparticles] which results in decreased expression of CLTA mRNA (PMID 21641980)
- [Succimer binds to Magnetite Nanoparticles] which results in decreased expression of CLTC mRNA (PMID 21641980)
- [Succimer binds to Magnetite Nanoparticles] which results in increased expression of CLU mRNA (PMID 21641980)
- [Succimer binds to Magnetite Nanoparticles] which results in increased expression of CMPK2 mRNA (PMID 21641980)
- [Succimer binds to Magnetite Nanoparticles] which results in decreased expression of CNNM3 mRNA (PMID 21641980)
- [Succimer binds to Magnetite Nanoparticles] which results in decreased expression of CNOT4 mRNA (PMID 21641980)
- [Succimer co-treated with Magnetite Nanoparticles] results in decreased expression of CNOT4 mRNA (PMID 26378955)
- [Succimer binds to Magnetite Nanoparticles] which results in increased expression of COL14A1 mRNA (PMID 21641980)
- [Succimer co-treated with Magnetite Nanoparticles] results in increased expression of COL3A1 mRNA (PMID 26378955)
- [Succimer binds to Magnetite Nanoparticles] which results in increased expression of COL7A1 mRNA (PMID 21641980)
- [Succimer binds to Magnetite Nanoparticles] which results in increased expression of COL8A1 mRNA (PMID 21641980)
- [Succimer co-treated with Magnetite Nanoparticles] results in decreased expression of COLEC12 mRNA (PMID 26378955)
- [Succimer co-treated with Magnetite Nanoparticles] results in increased expression of CP mRNA (PMID 26378955)
- [Succimer binds to Magnetite Nanoparticles] which results in decreased expression of CPAP mRNA (PMID 21641980)
